# GHSR
Organism: Homo sapiens
Identifier: Q92847
Protein name: Growth hormone secretagogue receptor type 1

Regulation collected from pathway and interaction resources:
GHRL (Appetite-regulating hormone) activates GHSR [CellCall, CellChatDB, CellPhoneDB, CellTalkDB, EMBRACE, Fantom5, Guide2Pharma, HINT, HPMR, HPRD, KEGG, Ramilowski2015, SIGNOR, STRING, Wang, connectomeDB2020, iTALK, scConnect; PMID 10604470, 10628755, 11227737, 11314756, 12907757, 15905359, 21402696, 29233536, 34417468, 35027551, 15070777]
CORT (Cortistatin) activates GHSR [CellTalkDB, EMBRACE, Fantom5, HPMR, HPRD, Ramilowski2015, SIGNOR, Wang, connectomeDB2020, iTALK; PMID 1122773711227730, 11227737, 12161511]
GHRH (Somatoliberin) acts on GHSR [CellChatDB, Cellinker; PMID 19088192]
LEAP2 (Liver-expressed antimicrobial peptide 2) inhibits GHSR [Cellinker, connectomeDB2020, scConnect; PMID 29233536]
Signalling regulators without a cited paper, each activates GHSR: LEP [Wang]
Signalling regulators without a cited paper, each acts on GHSR: PENK [CellPhoneDB]
AR (Androgen receptor) regulates transcription of GHSR [HTRIdb; PMID 20610535]
178024 activates GHSR [SIGNOR; PMID 31160049]

Intercellular roles and location: cell surface, extracellular, plasma membrane, plasma membrane transmembrane, receptor, transmembrane
SIGNOR pathways: GPCR_CRC
NetPath pathways: Ghrelin